Curated lipid reactions of one Mycobacterium tuberculosis H37Rv enzyme (SwissLipids):

- H2O + octadecanoyl-CoA => CoA + octadecanoate + H+ [RHEA:30140]
- hexadecanoyl-CoA + H2O => CoA + hexadecanoate + H+ [RHEA:16646]
- H2O + dodecanoyl-CoA => CoA + H+ + dodecanoate [RHEA:30136]
- hexanoyl-CoA + H2O => CoA + hexanoate + H+ [RHEA:40116]

The entry described above is Rv0098 ((2E)-enoyl-[ACP] glycyltransferase, P9WM67), Mycobacterium tuberculosis H37Rv.